ATF2 (activating transcription factor 2)
Signalling relations curated in SPIKE. Organism: Homo sapiens.

Member of: AP-1_II (complex)
Upstream: MAPK1 activates (+) ATF2 by phosphorylation. At the beginning of this reaction, 1 molecule of 'ATP', and 1 molecule of 'ATF-2' are present. At the end of this reaction, 1 molecule of 'ADP', and 1 molecule of 'ATF-2-P' are present.

This reaction is mediated by the 'protein kinase activity' of 'MAPK1-P'.
Generated from reactome catalysis protein_kinase_activity_of_MAPK1_P__cytosol_ and reaction Phosphorylated MAPK1 phosphorylates ATF-2 [Martin-Blanco, E 2000, PMID 10878576]
Upstream: MAPK11 activates (+) ATF2 by phosphorylation [Fukunaga 1997, PMID 9155018] [Stein 1997, PMID 9235954]
Upstream: ATM activates (+) ATF2 by phosphorylation [Bhoumik 2005, PMID 15916964]
Upstream: MAPK8 activates (+) ATF2 by phosphorylation [Livingstone 1995, PMID 7737129]
Upstream: MAPK14 activates (+) ATF2 by phosphorylation [Mittelstadt 2009, PMID 19324872]
Upstream: cAMP activates (+) ATF2 [Larivi?re 2007, PMID 17185372]
Upstream: BLVRA activates (+) ATF2 by transcription regulation [Lerner-Marmarosh 2005, PMID 15870194]
Upstream: JNK activates (+) ATF2 by phosphorylation [Harper SJ 2001, PMID 11369511]
Upstream: p38 activates (+) ATF2 by phosphorylation [Harper SJ 2001, PMID 11369511]
Downstream: ATF2 activates (+) MMP2 by transcription regulation [Song 2006, PMID 17079470]
Downstream: ATF2 activates (+) GADD45A by transcription regulation [Maekawa 2008, PMID 17700520]
Downstream: ATF2 regulates (effect not stated) MMP2 by transcription regulation [Song 2006, PMID 17079470]
Downstream: ATF2 regulates (effect not stated) RB1CC1 by transcription regulation [Temple 2005, PMID 15618023]
Downstream: ATF2 activates (+) ATF3 by transcription regulation [Kool J. 2003, PMID 12833146]
Interacts with: SMAD4 [PMID 10085140]; SMAD3 [PMID 10085140]; CEBPA [PMID 14734562]; MAPK13 [PMID 12244047, 19135240]; MAPK9 (Y2H) [PMID 17145710]; MAPK1 [PMID 7737129]; MAPK11 (Y2H) [PMID 9235954, 14734562, 17145710, 17254968, 17380123]; MAPK8 (Y2H) [PMID 17145710]; RB1 [PMID 1641004]; MAPK14 [PMID 17380123]; CSNK2B (IP) [PMID 16713569]; CSNK2A2 [PMID 9685505]; CSNK2A1 [PMID 9685505]; ATF2 [PMID 8027667, 11932306, 16511568]; ATF2 [PMID 8027667, 11932306, 16511568]; CREBBP [PMID 9786917]; HMGA1 [PMID 10357819]; IRF2BP1 [PMID 18671972]; JUN [PMID 1827203, 1828107, 10327051]; JUNB [PMID 16511568]; HAUS7 (Y2H) [PMID 19447967]; MACROH2A1 [PMID 17036053]; HDAC4 (IP) [PMID 20116378]; SIAH1 (IP) [PMID 16713569]; NFKBIA (Y2H) [PMID 18255255]
Interacts with: NCOA6 [PMID 14734562]; CITED1 [PMID 10327051]; RUVBL2 [PMID 11713276]; FOS [PMID 1827203, 1828107]; UBE2I (IP) [PMID 9488727, 16713569]; PML [PMID 9671405]; JDP2 [PMID 18307971]; DISC1 (Y2H) [PMID 12812986]; UTF1 [PMID 9524124]; ZNF212 (Y2H) [PMID 18255255]; TRIB3 (Y2H) [PMID 12743605]